UMP biosynthesis via de novo pathway in Chlorobium phaeovibrioides (strain DSM 265 / 1930) (Prosthecochloris vibrioformis (strain DSM 265))

Class: Pyrimidine metabolism

Sub-pathway: (S)-dihydroorotate from bicarbonate
Step 2 of 3: Aspartate carbamoyltransferase catalytic subunit, gene pyrB (Cvib_0548), UniProt A4SDL1, EC 2.1.3.2
  carbamoyl phosphate + L-aspartate = N-carbamoyl-L-aspartate + phosphate + H(+) [RHEA:20013]
  Function: Catalyzes the condensation of carbamoyl phosphate and aspartate to form carbamoyl aspartate and inorganic phosphate, the committed step in the de novo pyrimidine nucleotide biosynthesis pathway.
  Evidence for the pathway: by sequence model

Sub-pathway: UMP from orotate
Step 1 of 2: Orotate phosphoribosyltransferase, gene pyrE (Cvib_1691), UniProt A4SGU2, EC 2.4.2.10
  orotidine 5'-phosphate + diphosphate = orotate + 5-phospho-alpha-D-ribose 1-diphosphate [RHEA:10380]
  Cofactors: Mg(2+)
  Evidence for the pathway: by sequence model
